Kinetic measurements of one enzymatic reaction
Gibberella zeae: galactose oxidase (EC 1.1.3.9), GAOA (P0CS93). Source: The stacking tryptophan of galactose oxidase: a second-coordination sphere residue that has profound effects on tyrosyl radical behavior and enzyme catalysis (PMID 17385891).
  forward direction; rate law Michaelis-Menten; recombinant; pH 7, 25 °C; kcat 283 ± 7 s^-1, concentration(2-Methylene-1,3-propanediol) 0.002 to 0.5 M, Km(2-Methylene-1,3-propanediol) 0.057 ± 0.0041 M, specific enz. activity 0.003683 ± 0.0003833 mol s^-1 g^-1, concentration(unknown compound) 1.118e-08 M, kcat/Km(2-Methylene-1,3-propanediol) 4965 ± 377 M^-1 s^-1
  forward direction; rate law Michaelis-Menten; recombinant; pH 7, 25 °C; concentration(unknown compound) 1.015e-08 M, Km(2-Methylene-1,3-propanediol) 0.029 ± 0.0036 M, concentration(2-Methylene-1,3-propanediol) 0.002 to 0.5 M, specific enz. activity 0.002483 ± 0.0001 mol s^-1 g^-1, kcat/Km(2-Methylene-1,3-propanediol) 5800 ± 763 M^-1 s^-1, kcat 166 ± 6.4 s^-1

Reaction: O2 + 2-Methylene-1,3-propanediol <-> 2-Methylene-hydroxypropanal (SABIO-RK)